Relations of Homo sapiens SCO1 in Comparative Toxicogenomics Database, through Pathway Commons
Pathway Commons computed the links between genes from records about chemicals. Many just mean that two genes share a chemical or a treatment in the cited papers.

SCO1 catalyses a step that precedes the step catalysed by ARF1 [PMID 21034850, 21563821]; ATP7A [PMID 16397091, 17975309, 18779302, 18779306, 19205902, 21034850 and 1 more]; ATP7B [PMID 17975309, 18779302, 21242307, 21563821]; CLU [PMID 21242307, 21563821]; GLRX [PMID 21563821, 24816595]; ITGAV [PMID 21563821, 25594011]; NGB [PMID 19154338, 21563821]; PSEN1 [PMID 21239495, 21563821]; SLC11A2 [PMID 21563821, 26067577]; SLC31A1 [PMID 11391004, 12177073, 12501239, 12872841, 14976198, 15634647 and 23 more]; SLC31A2 [PMID 17944601, 21563821]; STX5 [PMID 21188142, 21563821].
SCO1 changes the state of A1BG [PMID 21563821, 23896426]; A2M [PMID 21563821, 23896426]; ACTG1 [PMID 15359738, 21563821]; ACY1 [PMID 15359738, 21563821]; ADRB2 [PMID 16567806, 21563821]; AFM [PMID 21563821, 23896426]; AGT [PMID 21563821, 23896426]; AHSG [PMID 21563821, 23896426]; AKR1A1 [PMID 15359738, 21563821]; ALB [PMID 11396981, 12434198, 14534351, 15359738, 17274600, 18393300 and 3 more]; ALDH1A1 [PMID 15359738, 21563821]; ANXA1 [PMID 14534351, 21563821]; ANXA4 [PMID 14534351, 15359738, 21563821]; ANXA5 [PMID 15359738, 21563821]; AOC1 [PMID 12072962, 21563821]; APCS [PMID 21563821, 23896426]; APLP1 [PMID 21563821, 24855651]; APLP2 [PMID 11784781, 17396163, 21563821, 24855651]; APOA1 [PMID 21563821, 23896426]; APOA2 [PMID 21563821, 23896426]; APOA4 [PMID 21563821, 23896426]; APOB [PMID 21563821, 23896426]; APOC2 [PMID 21563821, 23896426]; APOC3 [PMID 21563821, 23896426]; APOD [PMID 21563821, 23896426].
SCO1 changes the state of APOE [PMID 21563821, 23896426]; APOH [PMID 21563821, 23896426]; APP [PMID 7913895, 11784781, 12192006, 12572668, 15699049, 16325427 and 19 more]; ATOX1 [PMID 16571664, 16873374, 21563821, 22574136, 24056613, 24469739 and 2 more]; ATP7A [PMID 10841766, 16873374, 21563821, 22577880]; ATP7B [PMID 16571664, 16632204, 16939419, 20032459, 20799727, 21084060 and 2 more]; AZGP1 [PMID 21563821, 23896426]; B2M [PMID 16513784, 17254602, 21563821]; BDNF [PMID 21563821, 23135810]; BID [PMID 21563821, 21750178]; C1QC [PMID 21563821, 23896426]; C1S [PMID 21563821, 23896426]; C3 [PMID 21563821, 23896426]; C4B [PMID 21563821, 23896426]; C4BPA [PMID 21563821, 23896426]; C5 [PMID 21563821, 23896426]; C6 [PMID 21563821, 23896426]; C8B [PMID 21563821, 23896426]; C9 [PMID 21563821, 23896426]; CALR [PMID 15359738, 21563821]; CASP3 [PMID 21563821, 23793354, 29115570]; CASP9 [PMID 21563821, 29115570]; CCL5 [PMID 21563821, 21963154]; CCS [PMID 15736924, 21563821, 21722094, 25673218]; CFB [PMID 21563821, 23896426].
SCO1 changes the state of CFH [PMID 21563821, 23896426]; CFI [PMID 21563821, 23896426]; CFL1 [PMID 15359738, 21563821]; CLEC3B [PMID 21563821, 23896426]; CLIC1 [PMID 15359738, 21563821]; CLU [PMID 21563821, 23896426]; CP [PMID 16842975, 17242517, 21563821, 23896426]; CXCL8 [PMID 21563821, 22981796]; CYB5R3 [PMID 15359738, 21563821]; DDT [PMID 14534351, 21563821]; EEF1A1 [PMID 14534351, 21563821]; EIF4A1 [PMID 15359738, 21563821]; EIF6 [PMID 14534351, 21563821]; ENO1 [PMID 15359738, 21563821]; F2 [PMID 21563821, 23896426]; F8 [PMID 11513607, 21563821]; FGF1 [PMID 16262243, 21563821]; FN1 [PMID 21563821, 23896426]; GAPDH [PMID 14534351, 15359738, 21563821]; GC [PMID 21563821, 23896426]; GLRA1 [PMID 16842826, 21563821]; GLRX [PMID 21563821, 24522867]; GOT1 [PMID 15359738, 21563821]; GPI [PMID 15359738, 21563821]; GSN [PMID 21563821, 23896426].
SCO1 changes the state of GSR [PMID 15359738, 21563821]; GSS [PMID 15359738, 21563821]; H1-5 [PMID 14534351, 21563821]; HBA1 [PMID 21563821, 23896426]; HBA2 [PMID 21563821, 23896426]; HBB [PMID 21563821, 23896426]; HDGF [PMID 14534351, 15359738, 21563821]; HEPHL1 [PMID 20685892, 21563821]; HNRNPA2B1 [PMID 15359738, 21563821]; HNRNPH1 [PMID 15359738, 21563821]; HNRNPH3 [PMID 15359738, 21563821]; HNRNPK [PMID 15359738, 21563821]; HNRNPL [PMID 15359738, 21563821]; HP [PMID 21563821, 23896426]; HPR [PMID 21563821, 23896426]; HPX [PMID 21563821, 23896426]; HRAS [PMID 10334203, 11275476, 21563821]; HRG [PMID 21563821, 23896426]; HSP90AA1 [PMID 15359738, 21563821]; HSP90B1 [PMID 14534351, 21563821]; HSPA5 [PMID 14534351, 15359738, 21563821]; HSPA8 [PMID 14534351, 15359738, 21563821]; HSPD1 [PMID 14534351, 15359738, 21563821]; HTT [PMID 17396163, 21563821]; IAPP [PMID 21563821, 23793354].
SCO1 changes the state of IDH3A [PMID 15359738, 21563821]; IGFALS [PMID 21563821, 23896426]; IGH [PMID 21563821, 23896426]; IGHG1 [PMID 21563821, 23896426]; IGHG4 [PMID 21563821, 23896426]; IGHM [PMID 21563821, 23896426]; IGKV3-20 [PMID 21563821, 23896426]; IGL [PMID 21563821, 23896426]; IGLV3-21 [PMID 21563821, 23896426]; IL1B [PMID 2107032, 21563821]; IL6 [PMID 2107032, 21563821, 23285694]; ITIH1 [PMID 21563821, 23896426]; ITIH2 [PMID 21563821, 23896426]; ITIH4 [PMID 21563821, 23896426]; KLRB1 [PMID 21429825, 21563821]; KNG1 [PMID 21563821, 23896426]; KRT1 [PMID 21563821, 23896426]; KRT10 [PMID 21563821, 23896426]; KRT2 [PMID 21563821, 23896426]; KRT8 [PMID 14534351, 21563821]; KRT9 [PMID 21563821, 23896426]; LATS1 [PMID 21563821, 35027733]; LATS2 [PMID 21563821, 35027733]; LDHA [PMID 15359738, 21563821]; LRG1 [PMID 21563821, 23896426].
SCO1 changes the state of LUM [PMID 21563821, 23896426]; LYAR [PMID 15359738, 21563821]; MT3 [PMID 12072966, 12911326, 15461142, 15755312, 15782327, 17389590 and 2 more]; MTF1 [PMID 21563821, 22057392]; NEIL1 [PMID 20622253, 21563821]; NEIL2 [PMID 20622253, 21563821]; NME1 [PMID 14534351, 15359738, 21563821]; P4HB [PMID 14534351, 15359738, 21563821]; PARK7 [PMID 21563821, 23792957]; PARP1 [PMID 21563821, 23033007, 29115570]; PDIA3 [PMID 14534351, 15359738, 21563821]; PEBP1 [PMID 15359738, 21563821]; PFN1 [PMID 14534351, 21563821]; PGAM1 [PMID 15359738, 21563821]; PGK1 [PMID 15359738, 21563821]; PGLYRP2 [PMID 21563821, 23896426]; PKM [PMID 15359738, 21563821]; PLAT [PMID 11681624, 21563821]; PLG [PMID 21563821, 23896426]; PON1 [PMID 21563821, 23896426]; PPBP [PMID 21563821, 23896426]; PPIA [PMID 15359738, 21563821]; PRDX1 [PMID 14534351, 15359738, 21563821]; PRDX2 [PMID 15359738, 21563821]; PRDX6 [PMID 15359738, 21563821].
SCO1 changes the state of PRL [PMID 6197504, 21563821, 32004626]; PRLR [PMID 6197504, 21563821]; PRNP [PMID 12482851, 12500977, 12572668, 12878182, 14519758, 14703517 and 20 more]; PSME1 [PMID 15359738, 21563821]; PTGES3 [PMID 15359738, 21563821]; PTK2 [PMID 16672322, 21563821, 25542178, 25562835]; RACK1 [PMID 15359738, 21563821]; RANBP1 [PMID 15359738, 21563821]; RPS2 [PMID 15359738, 21563821]; RPSA [PMID 15359738, 21563821]; S100A13 [PMID 16262243, 16766622, 21563821]; S100A2 [PMID 21563821, 21924240]; S100A4 [PMID 21563821, 21924240]; S100A8 [PMID 14534351, 21563821]; SERPINA1 [PMID 21563821, 23896426]; SERPINA3 [PMID 21563821, 23896426]; SERPINA4 [PMID 21563821, 23896426]; SERPINA6 [PMID 21563821, 23896426]; SERPINA7 [PMID 21563821, 23896426]; SERPINC1 [PMID 21563821, 23896426]; SERPIND1 [PMID 21563821, 23896426]; SERPINE1 [PMID 11681624, 21280128, 21563821]; SERPINF1 [PMID 21563821, 23896426]; SERPINF2 [PMID 21563821, 23896426]; SERPING1 [PMID 21563821, 23896426].
SCO1 changes the state of SF3A2 [PMID 15359738, 21563821]; SFPQ [PMID 15359738, 21563821]; SNCA [PMID 21563821, 22355530]; SOD1 [PMID 10889018, 11675877, 12127151, 12237469, 12514262, 15096637 and 5 more]; SRSF1 [PMID 15359738, 21563821]; STIP1 [PMID 15359738, 21563821]; SYT1 [PMID 16262243, 21563821]; TAC3 [PMID 21563821, 23875773]; TF [PMID 14534351, 15359738, 21429825, 21563821, 21792595, 23896426]; TKT [PMID 15359738, 21563821]; TNF [PMID 2107032, 21563821]; TP53 [PMID 10334203, 11275476, 16246896, 21563821]; TTR [PMID 17630783, 21563821, 23896426]; TUBB [PMID 15359738, 21563821]; UGDH [PMID 15359738, 21563821]; VIM [PMID 14534351, 21563821]; VTN [PMID 21563821, 23896426]; YWHAB [PMID 15359738, 21563821].
SCO1 controls production of Copper [PMID 21563821].
SCO1 has its state changed by ATOX1 [PMID 16735468, 17182746, 32278528]; ATP7A [PMID 11350187, 14985339, 15467011, 15923132, 16735468, 17182746 and 6 more]; ATP7B [PMID 16549536, 16735468, 17182746, 24368744, 24522273, 32278528]; CLDN3 [PMID 16735468, 17182746, 23053666]; CLDN4 [PMID 16735468, 17182746, 23053666]; MTHFR [PMID 16735468, 17182746, 24583748]; SCO2 [PMID 16735468, 17182746, 21563821, 23345593]; SELENBP1 [PMID 16735468, 17182746, 23720494]; SLC31A1 [PMID 16735468, 17182746, 25594011, 32278528]; SLC31A2 [PMID 16735468, 17182746, 24522273]; SLC8A1 [PMID 10329968, 16735468]; SMIM1 [PMID 16735468, 17182746, 23720494].
SCO1 is affected by 4,4'-sulfonyldiphenol [PMID 34186270]; Arsenic [PMID 25304211]; Bisphenol B [PMID 34186270]; CGP 52608 [PMID 28238834]; Copper; N(alpha)-methyl-L-tryptophan [PMID 31054353]; Resveratrol [PMID 23557933]; aflatoxin B1 [PMID 27153756]; aristolochic acid A [PMID 33212167]; atrazine [PMID 22378314]; bathocuproine disulfonic acid [PMID 23345593]; bisphenol A [PMID 34186270, 37567409]; bisphenol F [PMID 34186270]; copper(II) sulfate [PMID 19549813]; cyclosporin A [PMID 20106945]; folic acid [PMID 21867686]; ivermectin [PMID 32959892]; lipopolysaccharide [PMID 31059760]; nickel atom; ozone [PMID 35430440]; paracetamol [PMID 25704631, 31059760]; paraquat [PMID 34097952]; perfluorooctanoic acid [PMID 26879310]; temozolomide [PMID 31758290]; thapsigargin [PMID 22378314].
SCO1 is affected by tunicamycin [PMID 22378314].
SCO1 is in a complex with RORA.